CPX-867 (SGD:S000218191)
Organism: Saccharomyces cerevisiae S288C
Type: Gene Ontology causal activity model

Annotated activities:
- CPX-867 has protein serine/threonine kinase activity; input CTF19 [PMID 28938124]